DTNBP1: innate immunity interactions
Curated in InnateDB. Organism: Homo sapiens.

- PLCG1 interacts with DTNBP1 (physical association). peptide array, PMID 17474147